Organism: Burkholderia pseudomallei K96243
Source: RegPrecise 3
Regulator type: Transcription factor
Regulation mode: activator (repressor)
Size: 1 genes in 1 operons
Method: comparative genomics reconstruction; positions are relative to the first gene's start codon

Regulated operons:
- copZ. Site: ACCTTCCCACAGTGGGAAGAT at -11 (score 5.6). Genes: copZ (BPSL0301): Copper chaperone.

Regulon: CueR regulon
Biological process: Copper resistance
Effector: Copper ion, (Cu+)
Regulator family: MerR
Regulator locus tag: BPSS0351
Regulog: CueR - Burkholderia
